GDP-6-deoxy-D-altro-heptose biosynthesis (MetaCyc pathway; reactions matched in BKMS-react)

-  (EC 4.2.1): GDP-D-glycero-alpha-D-manno-heptose = GDP-4-dehydro-6-deoxy-alpha-D-lyxo-heptose + H2O
   note: natural substrates
   ids: MetaCyc RXN-16160
-  (EC 5.1.3): GDP-4-dehydro-6-deoxy-alpha-D-lyxo-heptose = GDP-6-deoxy-4-keto-D-arabino-heptose
   note: natural substrates
   ids: MetaCyc RXN-16161
-  (EC 1.1.1): GDP-4-dehydro-6-deoxy-alpha-D-lyxo-heptose + NADPH + H+ = GDP-6-deoxy-alpha-D-manno-heptose + NADP+
   note: natural substrates
   ids: MetaCyc RXN-16164
-  (EC 1.1.1): GDP-4-dehydro-6-deoxy-alpha-D-lyxo-heptose + NADH + H+ = GDP-6-deoxy-alpha-D-manno-heptose + NAD+
   note: natural substrates
   ids: MetaCyc RXN-16164_WOP
-  (EC 1.1.1): GDP-6-deoxy-4-keto-D-arabino-heptose + NADPH + H+ = GDP-6-deoxy-D-altro-heptose + NADP+
   note: natural substrates
   ids: MetaCyc RXN-16162
Gene names in square brackets are Swiss-Prot proteins with that EC number.